Protein complexes predicted from mass spectrometry experiments, hu.MAP 3.0, confidence level 1 of 6 (1 is the highest)
Organism: Homo sapiens

Complex 03760.1: DCLK1, DCX, NMNAT3, PLIN2
Complex 03761.1: IL12A, F11R
Complex 03762.1: APEX1, MAP4, CALD1, EFHD2, CORO1B, API5
Complex 03763.1: MSI1, MRPL33, MRPL12, MRPL28, OXA1L, MRPL23, MRPL51, MRPL2, MRPL10, MRPL52, MRPL41, MRPL50, GADD45GIP1, MRPL30, MSI2, MRPL53, MRPL37, MRPL18, MRPL47, MRPS30, MRPS18A, MRPL16, MRPL35, MRPL27, SLC25A10, MRPL42
Complex 03764.1: S100A8, S100A11, KIR3DS1, S100A7A, CALML5
Complex 03765.1: TCAF2, NPPB
Complex 03766.1: TTC33, PHF5A, SKIC8
Complex 03767.1: CAPNS1, CAPN1, CAPN2
Complex 03768.1: STARD8, JPH1
Complex 03769.1: SNCG, ZNF485
Complex 03770.1: PSMC1, NCOA4
Complex 03771.1: PLSCR1, DAZAP2, REEP1, GDE1, LHFPL6
Complex 03772.1: SNIP1, WSB2
Complex 03773.1: SCGB1D1, OR13C3
Complex 03774.1: MIER3, CDYL
Complex 03775.1: CAPN12, CPLX3
Complex 03776.1: ACSM2A, ACSM2B
Complex 03777.1: SYPL2, MFSD12
Complex 03778.1: SDC3, EFNB2, EPHB3, RADIL
Complex 03779.1: ERI1, RAMAC, CILK1
Complex 03780.1: ABR, GALNT16
Complex 03781.1: GPRC5D, SEC63
Complex 03782.1: LYPD6, ELOVL4
Complex 03783.1: ADCY6, SLC43A1, SLC22A5, ENDOD1, SLC6A8, ATP8B2, EBP, PIGW, SLC43A2, YIPF3
Complex 03784.1: C1QC, CHI3L1, CEACAM6, OLFM4, RHBDD1
Complex 03785.1: CAPN15, RND2, MERTK, NBEAL1, PRICKLE2, NKD1, RNF125, PRICKLE1, CDCA7, MOV10L1, NRSN2, DACT1, ANKIB1, KCNE3, ROBO1
Complex 03786.1: ZNG1C, SERPINB11
Complex 03787.1: NAP1L1, NOL9, WDR18, SENP3, LAS1L
Complex 03788.1: CYP1A1, HSD17B4
Complex 03789.1: ATXN7, TADA2A, SUPT3H, SUPT7L, DR1, ATXN7L2, ZZZ3, KAT2A, KAT2B, TADA1, SGF29, KAT14, MBIP, YEATS2
Complex 03790.1: BTBD6, BTBD3
Complex 03791.1: TFAM, ZNF672, CDC42BPA, ZNF57, KCTD17, FAM89A, REPIN1, NLRP1, THAP9, ZNF358, POLK
Complex 03792.1: NT5E, SLC16A2, ADIPOR1
Complex 03793.1: ECSCR, GALNT10
Complex 03794.1: FGFBP1, BBX, ZNF48
Complex 03795.1: ARHGAP36, Q96JG8
Complex 03796.1: DENR, DOCK11, MCTS1
Complex 03797.1: ARSD, ARSL
Complex 03798.1: DTX3, CHFR, GGNBP2
Complex 03799.1: ARRB2, ARR3, BRPF1, TCOF1, UTP25
